Organism: Homo sapiens

Ligands in cell-cell communication lists:
LRRC4C (Leucine-rich repeat-containing protein 4C): listed by Baccin 2019 (via LIANA), CellChatDB (via LIANA), CellChatDB v2, Cellinker (via LIANA), ConnectomeDB2025, HPMR (via LIANA), NicheNet v1, NicheNet v2, OmniPath ligrecextra; NGL signalling; cell-cell contact; KEGG: hsa04514; PMID 14595443, 23986473, 25411505, 21946559
CD300C (CMRF35-like molecule 6): listed by Cellinker (via LIANA), NicheNet v2
LRRC4 (Leucine-rich repeat-containing protein 4): listed by NicheNet v1; predicted
SIGLEC8 (Sialic acid-binding Ig-like lectin 8): listed by NicheNet v2

Receptor: NTNG1
Protein name: Netrin-G1